Organism: Homo sapiens

## Subunits
CD9 antigen (CD9, UniProt P21926). Involved in platelet activation and aggregation. Regulates paranodal junction formation. Involved in cell adhesion, cell motility and tumor metastasis. Required for sperm-egg fusion.
Integrin alpha-7 (ITGA7, UniProt Q13683). Integrin alpha-7/beta-1 is the primary laminin receptor on skeletal myoblasts and adult myofibers. During myogenic differentiation, it may induce changes in the shape and mobility of myoblasts, and facilitate their localization at laminin-rich sites of secondary fiber formation. It is involved in the maintenance of the myofibers cytoarchitecture as well as for their anchorage, viability and functional integrity. Isoform Alpha-7X2B and isoform Alpha-7X1B promote myoblast migration on laminin 1 and laminin 2/4, but isoform Alpha-7X1B is less active on laminin 1 (In vitro). Acts as Schwann cell receptor for laminin-2. Acts as a receptor of COMP and mediates its effect on vascular smooth muscle cells (VSMCs) maturation (By similarity). Required to promote contractile phenotype acquisition in differentiated airway smooth muscle (ASM) cells.
Integrin beta-1 (ITGB1, UniProt P05556)

Enzyme or complex: ITGA7-ITGB1-CD9 complex